Signaling by TGF-beta Receptor Complex

Organism: Homo sapiens
Source: Reactome R-HSA-170834; GO: transforming growth factor beta receptor signaling pathway (GO:0007179)

Part of: Signaling by TGFB family members
Sub-pathways:
- Transcriptional activity of SMAD2/SMAD3:SMAD4 heterotrimer
- TGF-beta receptor signaling activates SMADs
- TGF-beta receptor signaling in EMT (epithelial to mesenchymal transition)

The TGF-beta/BMP pathway incorporates several signaling pathways that share most, but not all, components of a central signal transduction engine. The general signaling scheme is rather simple: upon binding of a ligand, an activated plasma membrane receptor complex is formed, which passes on the signal towards the nucleus through a phosphorylated receptor SMAD (R-SMAD). In the nucleus, the activated R-SMAD promotes transcription in complex with a closely related helper molecule termed Co-SMAD (SMAD4). However, this simple linear pathway expands into a network when various regulatory components and mechanisms are taken into account. The signaling pathway includes a great variety of different TGF-beta/BMP superfamily ligands and receptors, several types of the R-SMADs, and functionally critical negative feedback loops. The R-SMAD:Co-SMAD complex can interact with a great number of transcriptional co-activators/co-repressors to regulate positively or negatively effector genes, so that the interpretation of a signal depends on the cell-type and cross talk with other signaling pathways such as Notch, MAPK and Wnt. The pathway plays a number of different biological roles in the control of embryonic and adult cell proliferation and differentiation, and it is implicated in a great number of human diseases.
TGF beta (TGFB1) is secreted as a homodimer, and as such it binds to TGF beta receptor II (TGFBR2), inducing its dimerization. Binding of TGF beta enables TGFBR2 to form a stable hetero-tetrameric complex with TGF beta receptor I homodimer (TGFBR1). TGFBR2 acts as a serine/threonine kinase and phosphorylates serine and threonine residues within the short GS domain (glycine-serine rich domain) of TGFBR1.
The phosphorylated heterotetrameric TGF beta receptor complex (TGFBR) internalizes into clathrin coated endocytic vesicles where it associates with the endosomal membrane protein SARA. SARA facilitates the recruitment of cytosolic SMAD2 and SMAD3, which act as R-SMADs for TGF beta receptor complex. TGFBR1 phosphorylates recruited SMAD2 and SMAD3, inducing a conformational change that promotes formation of R-SMAD trimers and dissociation of R-SMADs from the TGF beta receptor complex.
In the cytosol, phosphorylated SMAD2 and SMAD3 associate with SMAD4 (known as Co-SMAD), forming a heterotrimer which is more stable than the R-SMAD homotrimers. R-SMAD:Co-SMAD heterotrimer translocates to the nucleus where it directly binds DNA and, in cooperation with other transcription factors, regulates expression of genes involved in cell differentiation, in a context-dependent manner.
The intracellular level of SMAD2 and SMAD3 is regulated by SMURF ubiquitin ligases, which target R-SMADs for degradation. In addition, nuclear R-SMAD:Co-SMAD heterotrimer stimulates transcription of inhibitory SMADs (I-SMADs), forming a negative feedback loop. I-SMADs bind the phosphorylated TGF beta receptor complexes on caveolin coated vesicles, derived from the lipid rafts, and recruit SMURF ubiquitin ligases to TGF beta receptors, leading to ubiquitination and degradation of TGFBR1. Nuclear R-SMAD:Co-SMAD heterotrimers are targets of nuclear ubiquitin ligases which ubiquitinate SMAD2/3 and SMAD4, causing heterotrimer dissociation, translocation of ubiquitinated SMADs to the cytosol and their proteasome-mediated degradation. For a recent review of TGF-beta receptor signaling, please refer to Kang et al. 2009.
PMID: 19648010

Participating genes (sub-pathways included) (93): ARHGEF18, ATP1B4, BAMBI, CBL, CCNC, CCNK, CCNT1, CCNT2, CDK8, CDK9, CDKN2B, CGN, COL1A2, E2F4, E2F5, EP300, F11R, FKBP1A, FURIN, HDAC1, ITGA8, ITGAV, ITGB1, ITGB3, ITGB5, ITGB6, ITGB8, JUNB, LTBP1, LTBP2, LTBP3, LTBP4, MAPK1, MAPK3, MEN1, MTMR4, MYC, NCOR1, NCOR2, NEDD4L, NEDD8, PARD3, PARD6A, PARP1, PMEPA1, PPM1A, PPP1CA, PPP1CB, PPP1CC, PPP1R15A, PRKCZ, RBL1, RHOA, RNF111, RPS27A, SERPINE1, SKI, SKIL, SMAD2, SMAD3, SMAD4, SMAD7, SMURF1, SMURF2, SNW1, SP1, STAT1, STRAP, STUB1, TFDP1, TFDP2, TGFB1, TGFB2, TGFB3, TGFBR1, TGFBR2, TGFBR3, TGIF1, TGIF2, TRIM33, UBA52, UBB, UBC, UBE2D1, UBE2D3, UBE2M, UCHL5, USP15, USP9X, WWTR1, XPO1, YBX1, ZFYVE9